Complex: SCF(TIR1) ubiquitin ligase complex, variant CUL1-RBX1B-ASK16
Organism: Arabidopsis thaliana
Complex Portal accession: CPX-1550
Also called: CRL1 complex; Cullin-RING Ligase 1 complex; Cullin-RING ubiquitin Ligase 1 complex; Cullin-Really Interesting New Gene E3 Ligase 1; Cullin-RING E3 ubiquitin ligase 1; SCF-TIR1 ubiquitin-ligase complex
Assembly: Heterotetramer

SCF-TIR1 is a member of the SCF (Skp1-Cullin-F-box) E3 ubiquitin ligase family, which catalyse the last step of ubiquitination cascade, promoting transfer of ubiquitin from an E2 enzyme to form a covalent bond with a substrate lysine. It perceives auxin signal and degrades Aux/IAA transcription repressors.

Properties: CUL1 is elongated and functions as a scaffold in the complex. ASK16 binds to the N-terminal region of CUL1 and acts as an adapter recruiting the F-box protein TIR1 which binds to indole-3-acetic acid (IAA) and the substrate, Aux/IAA transcription repressors. RBX1B binds to the C-terminal cullin-homology domain of CUL1 and recruits E2 enzyme. The leucine-rich repeat domain of TIR1 contains an inositol hexakisphosphate co-factor and recognizes auxin and the Aux/IAA polypeptide substrate through a single surface pocket. Anchored to the base of the TIR1 pocket, auxin binds to a partially promiscuous site. Docked on top of auxin, the Aux/IAA substrate peptide occupies the rest of the TIR1 pocket and completely encloses the hormone-binding site. By filling in a hydrophobic cavity at the protein interface, auxin enhances the TIR1-substrate interactions by acting as a molecular glue.

Gene Ontology: response to auxin (GO:0009733); SCF ubiquitin ligase complex (GO:0019005); auxin-activated signaling pathway (GO:0009734)

Components:
- myo-inositol hexakisphosphate (CHEBI:17401), 1 copy
- zinc(2+) (CHEBI:29105), 3 copies
- ASK16 (SKP1-like protein 16, UniProt O81055), 1 copy
- TIR1 (Protein TRANSPORT INHIBITOR RESPONSE 1, UniProt Q570C0), 1 copy
- CUL1 (Cullin-1, UniProt Q94AH6), 1 copy
- RBX1B (RING-box protein 1b, UniProt Q9M2B0), 1 copy

Ligands: indole-3-acetic acid (IAA) (CHEBI:16411)
EC: 2.3.2.27
Evidence: biological system reconstruction evidence based on inference from background scientific knowledge used in manual assertion (ECO:0005547)
References: PMID 21554755, PMID 17410169